Relations of Homo sapiens LCE1F in Comparative Toxicogenomics Database, through Pathway Commons
Gene-to-gene relations here were derived automatically, often by joining two papers through a shared chemical. They need not mean that one gene acts on the other.

LCE1F is affected by 2,3,7,8-tetrachlorodibenzodioxine [PMID 37788135]; Arsenic [PMID 32525701]; CGP 52608 [PMID 28238834]; Lactic Acid [PMID 30851411]; Resveratrol [PMID 23557933]; benzo[a]pyrene [PMID 27901495]; cannabidiol [PMID 33244087]; cisplatin [PMID 27392435]; disodium selenite [PMID 18175754].
LCE1F is in a complex with RORA.